Regulator: DRD1
Type: protein
Organism: Homo sapiens
Identifier: P21728
Protein name: Dopamine receptor D1

Targets:
1. DRD1 up-regulates the activity of GNA14 by binding. PMID 31160049
2. DRD1 up-regulates the activity of GNA15 by binding. PMID 37742189, PMID 35302493
3. DRD1 up-regulates the activity of GNAI1 by binding. PMID 31160049, PMID 31142646
4. DRD1 up-regulates the activity of GNAI3 by binding. PMID 31160049
5. DRD1 up-regulates the activity of GNAL by binding. PMID 31160049
6. DRD1 up-regulates the activity of GNAO1 by binding. PMID 35302493
7. DRD1 up-regulates the activity of GNAQ by binding. PMID 31160049
8. DRD1 up-regulates the activity of GNAS by binding. PMID 31142646, PMID 35302493, PMID 31160049, PMID 37742189
9. DRD1 up-regulates the activity of GNAZ by binding. PMID 31160049, PMID 35302493